Pathway figure: Working hypothesis regarding the mechanism by which SDF‐1A (stromal cell‐derived factor 1A) stimulates cell proliferation
Paper: SDF‐1α (Stromal Cell‐Derived Factor 1α) Induces Cardiac Fibroblasts, Renal Microvascular Smooth Muscle Cells, and Glomerular Mesangial Cells to Proliferate, Cause Hypertrophy, and Produce Collagen. Edwin K. Jackson, et al. J Am Heart Assoc. 2017 Nov;6(11):e007253. PMC5721794, F18
Automatic matches of the figure's words to Homo sapiens gene names (unchecked): CXCR4, DPP4, SRC, CCND1

Caption: Working hypothesis regarding the mechanism by which SDF‐1α (stromal cell‐derived factor 1α) stimulates cell proliferation. Schematic also shows site of action of inhibitors used to disrupt the pathway. Not shown is the role of RACK1 to scaffold βγ, PLC, PKC, Src, and ERK1/2, as well as βγ, PI3K and AKT, into signaling complexes. DPP4 indicates dipeptidyl peptidase 4; ERK1/2, extracellular signal regulated kinases 1 and 2; PI3K, phosphatidylinositol‐4,5‐bisphosphate 3‐kinase; PKC, protein kinase C; PLC, phospholipase C; p‐RB, phosphorylated retinoblastoma protein; PT, pertussis toxin; RACK1, receptor for activated C kinase 1. Inhibitors are indicated in red, and signal transduction components probed by western blotting are shown in purple.
